Reaction: Demethylalangiside <-> Alangiside (SABIO-RK)
Pathways: Isoquinoline alkaloid biosynthesis
KEGG Reaction: R05888